Organism: Homo sapiens

Ligands in cell-cell communication lists:
1. TCTN1 (Tectonic-1): listed by Cellinker (via LIANA), NicheNet v2

Receptor: TCTN3
Protein name: Tectonic-3